Mammary gland
Organism: Homo sapiens
Source: PanglaoDB, organ

Members (88):
- ABCG2, AGR2, ALDH1A3, ANKRD30A, ANO1, ANPEP, ANXA1, AQP3, AQP5, AR, AREG, ATP2C2, ATP7B, BTG1, BTN1A1, BTN2A2, BTN3A1, CD74, CD9, CDH1, CEBPD, CITED1, CLDN1, CLDN4, CSN1S1, CSN2, CSN3, DDR1, ESR1, FFAR1, FGFR2, FGFR4, FGG, FOXP4, HIF1A, HMGA1, IRF6, KDM3A, KLK3, KRT14, KRT17, KRT18, KRT19, KRT23, KRT5, KRT7, KRT8, LCN2, LIF, LSR
- LTF, MMP14, MUC1, NEDD9, NNMT, P01173, P62810, PADI2, PGR, PIEZO1, PIP, PRLR, PROM1, PTH1R, PYGO2, Q02862, RARRES1, RUNX1, RUNX2, SAA2, SERPINA1, SERPINB3, SERPINB4, SERPINB5, SGMS2, SLC12A2, SLC30A2, SLPI, STAT3, STC2, SULT1E1, SYTL2, TNFSF10, TOX3, UXT, WFDC2, WNT5A, WNT5B